# GlcC - Various betaproteobacteria

Organism: Various betaproteobacteria
Source: RegPrecise 3
Regulator type: Transcription factor
Regulation mode: repressor (activator)
Genomes: Azoarcus sp. EbN1 (4 genes); Nitrosomonas europaea ATCC 19718 (3 genes)
Most common sites: AGTTGTCAGACAAAT, ACTGCTCAATCCAGG

Regulated gene orthologs, most conserved first:
- glcD (Glycolate dehydrogenase (EC 1.1.99.14), subunit GlcD): 2 of 2 genomes (ebA4490, NE0675)
- glcE (Glycolate dehydrogenase (EC 1.1.99.14), FAD-binding subunit GlcE): 2 of 2 genomes (ebA4491, NE0674)
- glcF (Glycolate dehydrogenase (EC 1.1.99.14), iron-sulfur subunit GlcF): 2 of 2 genomes (ebA4492, NE0673)
- glcC (Glycolate utilization operon transcriptional regulator, GntR family): 1 of 2 genomes (ebA4487)

Biological process: Glycolate utilization
Effector: Glycolate
Regulator family: GntR/Others
